One subsystem of iS_1188, a genome-scale metabolic model of Shigella flexneri 2a str. 2457T: 9 reactions and 18 genes.

- Acetate + ATP ⇌ Acetyl phosphate + ADP in the cytosol. Acetate kinase (EC 2.7.2.15, 2.7.2.1), encoded by tdcD or ackA or purT. Rhea 11354, 11355; KEGG R00315; MetaNetX MNXR95269.
- Acetyl-CoA + Phosphate ⇌ Acetyl phosphate + CoA in the cytosol. Phosphotransacetylase (EC 2.3.1.8), encoded by pta. Rhea 19521, 19523; KEGG R00230; MetaNetX MNXR103319.
- Ethanol + NAD+ ⇌ Acetaldehyde + H+ + NADH in the cytosol. Alcohol dehydrogenase (ethanol) (EC 1.1.1.71, 1.1.1.1), encoded by adhP or adhE. Rhea 25292, 25290; KEGG R00754; MetaNetX MNXR95725.
- Acetaldehyde + CoA + NAD+ ⇌ Acetyl-CoA + H+ + NADH in the cytosol. Acetaldehyde dehydrogenase (acetylating) (EC 1.2.1.10), encoded by adhE. Rhea 23290, 23291; KEGG R00228; MetaNetX MNXR95210.
- CoA + 2 Flavodoxin semi oxidized + Pyruvate ⇌ Acetyl-CoA + CO2 + 2 Flavodoxin reduced + H+ in the cytosol. Pyruvate synthase, encoded by (fldA and ydbK) or (fldB and ydbK). MetaNetX MNXR103064.
- D-Lactate + NAD+ ⇌ H+ + NADH + Pyruvate in the cytosol. D-lactate dehydrogenase (EC 1.1.1.28), encoded by dld or ldhA. Rhea 16370, 16371; KEGG R00704; MetaNetX MNXR101037.
- CoA + Pyruvate → Acetyl-CoA + Formate in the cytosol. Pyruvate formate lyase (EC 2.3.1.54), encoded by (pflA and pflB) or (pflA and tdcE) or (pflD and pflC) or ((pflA and pflB) and yfiD). Rhea 11847, 11845; KEGG R00212; MetaNetX MNXR102514.
- CoA + Flavodoxin (oxidized) - obsolete + H+ + Pyruvate → Acetyl-CoA + CO2 + Flavodoxin (reduced) - obsolete in the cytosol. Pyruvate flavodoxin oxidoreductase (EC 1.2.7.-, 1.2.7.1), encoded by (fldA and ydbK) or (fldB and ydbK). KEGG R10866; MetaNetX MNXR102515.
- H+ + Oxaloacetate → CO2 + Pyruvate in the cytosol. Oxaloacetate decarboxylase (EC 4.1.1.3, 1.1.1.38, 1.1.1.40), encoded by eda. Rhea 15641, 15642; KEGG R00217; MetaNetX MNXR102097.

Subsystem: Pyruvate Metabolism